Reaction: H2O + L-alpha-Aminobutyryl-glycine <-> Glycine + L-alpha-Aminobutyrate (SABIO-RK)

Rattus norvegicus: membrane alanyl aminopeptidase (EC 3.4.11.2), Anpep (P15684). Source: Glutathione-degrading enzymes of microvillus membranes (PMID 6122685).
  H2O + L-alpha-Aminobutyryl-glycine => Glycine + L-alpha-Aminobutyrate; tissue kidney; pH 8, 37 °C; Vmax 0.0001517 mol s^-1 g^-1, Km(L-alpha-Aminobutyryl-glycine) 0.001 M
Rattus norvegicus: membrane dipeptidase (EC 3.4.13.19), Dpep1 (P31430). Source: Glutathione-degrading enzymes of microvillus membranes (PMID 6122685).
  H2O + L-alpha-Aminobutyryl-glycine => L-alpha-Aminobutyrate + Glycine; tissue kidney; pH 8, 37 °C; concentration(L-alpha-Aminobutyryl-glycine) 0 to 0.0025 M, Km(L-alpha-Aminobutyryl-glycine) 0.00015 M, Vmax 0.006667 mol s^-1 g^-1